P2RY6 (pyrimidinergic receptor P2Y, G-protein coupled, 6)
Signalling relations curated in SPIKE. Organism: Homo sapiens.

- Member of: Rhodopsin-delta (family)